Organism: Nitrosopumilus maritimus (strain SCM1)

Member: Pyridoxal 5'-phosphate synthase subunit PdxT, gene pdxT (Nmar_1478), UniProt A9A4S0, EC 4.3.3.6, 3.5.1.2
  aldehydo-D-ribose 5-phosphate + D-glyceraldehyde 3-phosphate + L-glutamine = pyridoxal 5'-phosphate + L-glutamate + phosphate + 3 H2O + H(+) [RHEA:31507]
  L-glutamine + H2O = L-glutamate + NH4(+) [RHEA:15889]
  Function: Catalyzes the hydrolysis of glutamine to glutamate and ammonia as part of the biosynthesis of pyridoxal 5'-phosphate. The resulting ammonia molecule is channeled to the active site of PdxS.
  Evidence for the pathway: by sequence model

Pathway: pyridoxal 5'-phosphate biosynthesis (cofactor biosynthesis) in Nitrosopumilus maritimus (strain SCM1).
